adrogolide hydrochloride
Mus musculus, Comparative Toxicogenomics Database, MeSH C095428

Interactions in context:
- [SCH 23390 binds to and results in decreased activity of DRD1 protein] which results in decreased susceptibility to adrogolide hydrochloride (PMID 8997599)
